TFAM: innate immunity interactions
Curated in InnateDB. Organism: Homo sapiens.

- SUZ12 physically associates with TFAM (physical association). anti bait coimmunoprecipitation, epithelial cell, prostate gland, PMID 24457600